EIF4H (Homo sapiens): relations recorded in Comparative Toxicogenomics Database
Gene-to-gene relations here were derived automatically, often by joining two papers through a shared chemical. They need not mean that one gene acts on the other.

EIF4H has its expression controlled by FGF2 [PMID 37664457]; INS [PMID 28628672].
EIF4H has its state changed by AQP7 [PMID 11972053, 32406909]; AQP9 [PMID 11972053, 19341753, 32406909]; AS3MT [PMID 28537708, 32406909]; CTSL [PMID 23968587, 32406909]; GSTO1 [PMID 16930657, 32406909]; PNP [PMID 12928150, 19248796, 32406909]; SLCO1B1 [PMID 16479312, 32406909].
EIF4H is affected by 3-isobutyl-1-methyl-7H-xanthine [PMID 28628672]; 5-fluorouracil [PMID 15585135, 16803524]; FR900359 [PMID 37730182]; Glucose [PMID 30821613]; N(alpha)-methyl-L-tryptophan [PMID 31054353]; N-methyl-4-phenylpyridinium [PMID 24806433]; aloxistatin [PMID 30821613]; arsenite(3-) [PMID 32406909]; atrazine [PMID 22378314]; benzo[a]pyrene [PMID 27901495]; bisphenol F [PMID 28628672, 34186270]; caffeine [PMID 35688186]; chloropicrin [PMID 26352163]; chloroquine [PMID 30821613]; copper(II) oxide [PMID 25470785]; cytarabine [PMID 21198554]; dexamethasone [PMID 28628672]; diallyl trisulfide [PMID 16344271]; disodium selenite [PMID 18175754]; doxorubicin [PMID 29803840]; indometacin [PMID 28628672]; ivermectin [PMID 32959892]; leupeptin [PMID 30821613]; paraquat [PMID 30821613]; quizartinib [PMID 30821613].
EIF4H is affected by ribonucleotide; tanespimycin [PMID 31370342]; temozolomide [PMID 31758290]; titanium dioxide [PMID 30910687].
EIF4H is in a complex with G3BP1.